Class: enzyme

Ligands:
- NTE-1 (inhibitor, inhibition; pIC50 8.4; human; PMID 26085101)
- NTE-2 (inhibitor, inhibition; pIC50 7.7; human; PMID 26085101)
- quinoline 2 (inhibitor, inhibition; pIC50 5.7; human; PMID 26085101)

Target: insulin degrading enzyme
Family: M16: Pitrilysin
Genes: human IDE; mouse Ide; rat Ide